Cardiovascular-derived exosomes regulate the bone
Exosome-mediated crosstalk between the cardiovascular and musculoskeletal systems: Mechanisms and therapeutic potential (Review). Qingchen Li, et al. Int J Mol Med. 2025 Sep;56(3). PMC12236749, F6

Cardiovascular-derived exosomes regulate the bone. Cardiovascular-derived exosomes exhibit a dual role in regulating skeletal diseases. Positive regulation: Cardiovascular-derived exosomal miR-155 and miR-3p-975_4191 can inhibit osteoclast activity and reduce bone resorption, inhibit TNF to regulate BMSC differentiation, suppress adipogenic differentiation and promote osteogenic differentiation to prevent the development of osteoporosis. Cardiovascular-derived exosomes can also inhibit osteoblast suppression by suppressing ferritin autophagy-dependent ferroptosis. Cardiovascular-derived exosomal miR-27a and other molecules can activate the MAPK/ERK pathway to promote BMSC osteoblast differentiation and inhibit adipogenic differentiation, or directly target DKK2 and activate the Wnt/β-catenin signaling pathway to promote bone formation and improve femoral head necrosis. Moreover, miR-133a, miR-208a, miR-499-5p and other miRNAs in cardiovascular-derived exosomes can target bone marrow mononuclear cells, downregulating CXCR4 expression and mobilize progenitor cells to participate in bone remodeling. Negative regulation: Cardiovascular-derived exosomes reduce chondrocyte resistance to oxidative stress and induce apoptosis by inhibiting autophagy and p21 expression, thus promoting the progression of OA. Cardiovascular-derived exosomes can act on mesenchymal stem cells, accelerating BMSC damage in MI heart transplants. miR/miRNA, microRNA; TNF, tumor necrosis factor; BMSC, bone marrow mesenchymal stem cell; MAPK, mitogen-activated protein kinases; ERK, extracellular signal-regulated kinase; DKK2, dikkopf 2; CXCR4, CXC motif chemokine receptor type 4; OA, osteoarthritis; MI, myocardial infarction

Automatic matches of the figure's words to Homo sapiens gene names (unchecked): DKK2, CTNNB1, FZD3, MIR208A
